arabidopaldehyde (cpd33398) in ModelSEED biochemistry

formula C9H5O5, charge -1, mass 193.135; SMILES O=C/C=C/c1cc(C(=O)[O-])oc(=O)c1; InChIKey IQBFGXJTTIFUFR-OWOJBTEDSA-M

MetaCyc CPD-18128

Formed in:
- O2 + 2-hydroxy-4-[(1E)-3-oxoprop-1-en-1-yl]-2H-pyran-6-carboxylate => H2O2 + arabidopaldehyde (rxn45104)
Consumed in:
- H+ + NADH-P-OR-NOP + arabidopaldehyde <=> NAD-P-OR-NOP + arabidopyl alcohol (rxn43259)
- H2O + NAD-P-OR-NOP + arabidopaldehyde <=> 2 H+ + NADH-P-OR-NOP + arabidopate (rxn47668)